Pathway figure: GUN1 is involved in photosynthesis and tetrapyrrole biosynthesis
Paper: GUN1, a Jack-Of-All-Trades in Chloroplast Protein Homeostasis and Signaling. Monica Colombo, et al. Front Plant Sci. 2016;7:1427. PMC5032792, F3
Text mining of the figure suggests these Homo sapiens genes: HMBS, MT-ATP6, ATP4B, ATP5F1E, ATP5IF1, MT-ATP8

Caption: GUN1 is involved in photosynthesis and tetrapyrrole biosynthesis. The large subunit of Rubisco and the β-subunit of the thylakoid ATP synthase have been coimmunoprecipitated with GUN1, supporting a role for GUN1 in coordinating nucleoid activities with chloroplast metabolism. GUN1 also interacts with four enzymes of the tetrapyrrole biosynthesis pathway, i.e., the D subunit of Mg chelatase (CHLD), porphobilinogen deaminase (PBGD), uroporphyrinogen III decarboxylase (UROD2), and ferrochelatase I (FC1), as shown by yeast two-hybrid and Bimolecular Fluorescence Complementation. Note that the proteins RER4 and 2-Cys PrxA have not been included in this scheme for reasons of clarity.
